# glucose-6-phosphate 3-dehydrogenase
KEGG ortholog K18652
Symbol: ntdC
EC: 1.1.1.361

## Reactions catalysed
D-Glucose 6-phosphate + NAD+ <=> 3-Dehydro-D-glucose 6-phosphate + NADH + H+ (R10519)

## Pathways
Biosynthesis of various antibiotics (map00998)
Metabolic pathways (map01100)
Biosynthesis of secondary metabolites (map01110)

## Modules
Kanosamine biosynthesis, glucose-6P => kanosamine (M00877)

## Functional classification
Enzymes > 1. Oxidoreductases > 1.1  Acting on the CH-OH group of donors > 1.1.1  With NAD+ or NADP+ as acceptor > 1.1.1.361  glucose-6-phosphate 3-dehydrogenase

## Genes in model organisms
Bacillus subtilis subsp. subtilis 168: ntdC

## Cross-references
COG: COG0673

## References
Vetter ND et al. A previously unrecognized kanosamine biosynthesis pathway in Bacillus subtilis. J Am Chem Soc 135:5970-3 (2013) doi:10.1021/ja4010255
